Polypeptide chain elongation in Christiangramia forsetii (strain DSM 17595 / CGMCC 1.15422 / KT0803) (Gramella forsetii)

Class: Protein biosynthesis

Member: Elongation factor P, gene efp (GFO_1773), UniProt A0M298
  Location: Cytoplasm
  Function: Involved in peptide bond synthesis. Stimulates efficient translation and peptide-bond synthesis on native or reconstituted 70S ribosomes in vitro. Probably functions indirectly by altering the affinity of the ribosome for aminoacyl-tRNA, thus increasing their reactivity as acceptors for peptidyl transferase.
  Evidence for the pathway: by sequence model
